MNXR184708: fosfomycin:proton antiport

Reaction: PMF [side 1] + (1R,2S)-epoxypropylphosphonate [side 2] = PMF [side 2] + (1R,2S)-epoxypropylphosphonate [side 1]
Mass and charge balanced. Transport between compartments.

The same reaction in each source database:
- MetaCyc TRANS-RXN-342 (fosfomycin:proton antiport): fosfomycin [inside] + H+ [outside] <=> fosfomycin [outside] + H+ [inside]
- ModelSEED rxn42613 (fosfomycin:proton antiport): H+ [outside] + Fosfomycin [inside] = H+ [inside] + Fosfomycin [outside]
